UTP25 (digestive organ expansion factor homolog (zebrafish))
Signalling relations curated in SPIKE. Organism: Homo sapiens.

- Interacts with: MAGEA11 (Y2H) [PMID 16189514]